Curated chemical-gene interactions, Comparative Toxicogenomics Database
Organism: Rattus norvegicus

The compound affects the expression of mRNA:
- Nos2 (PMID 15834306)

The compound results in increased expression of protein:
- Nos2 (PMID 18390819)

The compound affects the expression of protein:
- Tnf (PMID 15834306)

Interactions in context:
- the compound inhibits the reaction [Isoniazid results in increased activity of CYP2E1 protein] (PMID 19683030)

Effects on cell and tissue processes:
- the compound affects the reaction [Antimycin A results in increased apoptotic process], in PC12 Cells (PMID 23868660)
- the compound inhibits the reaction [cupric oxide results in increased negative regulation of voltage-gated sodium channel activity], in CA1 Region, Hippocampal, Neurons (PMID 21218498)
- the compound results in decreased response to oxidative stress, in Heart (PMID 18390819)

Compound: Tiopronin (MeSH D008625)
